CWC27
Organism: Homo sapiens
Identifier: Q6UX04
Protein name: Spliceosome-associated protein CWC27 homolog

Regulation collected from pathway and interaction resources:
- FOXP3 (Forkhead box protein P3) regulates transcription of CWC27 [HTRIdb; PMID 20554955]
- TAL1 (T-cell acute lymphocytic leukemia protein 1) induces transcription of CWC27 [HTRI, HTRIdb, DoRothEA confidence D; PMID 20028976]

Intercellular roles and location: intracellular